Dihydroanhydropodorhizol (cpd07443) in ModelSEED biochemistry

formula C22H24O7, charge 0, mass 400.0; SMILES COc1cc(C[C@H]2C(=O)OC[C@@H]2Cc2ccc3c(c2)OCO3)cc(OC)c1OC; InChIKey GMLDZDDTZKXJLU-JKSUJKDBSA-N

Synonyms: (-)-Deoxypodorhizone; (-)-yatein; (3R,4R)-4-(2H-1,3-benzodioxol-5-ylmethyl)-3-[(3,4,5-trimethoxyphenyl)methyl]oxolan-2-one; (3R,4R)-4-[(2H-1,3-benzodioxol-5-yl)methyl]-3-[(3,4,5-trimethoxyphenyl)methyl]oxolan-2-one; Yatein; deoxypodorhizone

KEGG C10557; MetaCyc CPD-17595; ChEBI 4553

Formed in:
- S-Adenosyl-L-methionine + (-)-5'-demethylyatein <=> S-Adenosyl-homocysteine + H+ + Dihydroanhydropodorhizol (rxn42203, EC 2.1.1.330)
- NADPH + O2 + H+ + O4,O5--dimethylthujaplicatin => 2 H2O + NADP + Dihydroanhydropodorhizol (rxn43537)
- O2 + Reduced flavin + O4,O5--dimethylthujaplicatin <=> 2 H2O + H+ + Dihydroanhydropodorhizol + Flavin (rxn59380)
Consumed in:
- O2 + 2-Oxoglutarate + Dihydroanhydropodorhizol => H2O + CO2 + Succinate + Deoxypodophyllotoxin (rxn41267, EC 1.14.20.8)